YIL001W (SGD:S000001263)
Organism: Saccharomyces cerevisiae S288C
Type: Gene Ontology causal activity model

Annotated activities:
- YIL001W has no recorded biological process [no data found: GO_REF:0000015]
- YIL001W has no recorded molecular function [no data found: GO_REF:0000015]
Other statements:
- YIL001W (located in cytoplasm) [high throughput direct assay: PMID 14562095]